Equation: (-)-cyclopenine = viridicatin + methyl isocyanate + H(+)
Participants:
- (-)-cyclopenine [(−)-cyclopenine]: CHEBI:193522; formula C17H14N2O3, charge 0; SMILES CN1C(=O)c2ccccc2NC(=O)[C@]12O[C@@H]2c1ccccc1
- viridicatin [viridicatin(1−)]: CHEBI:193553; formula C15H10NO2, charge -1; SMILES O=c1[nH]c2ccccc2c(-c2ccccc2)c1[O-]
- methyl isocyanate: CHEBI:59059; formula C2H3NO, charge 0; SMILES CN=C=O
- H(+) [hydron]: CHEBI:15378; formula H, charge 1; SMILES [H+]
Reaction SMILES (left to right): CN1C(=O)C2=CC=CC=C2NC(=O)[C@]12O[C@@H]2C1=CC=CC=C1>>O=C1NC2=CC=CC=C2C(C2=CC=CC=C2)=C1[O-].CN=C=O.[H+]
Status: approved, chemically balanced.

Enzymes curated in Swiss-Prot (2 proteins, 2 organisms):
- Aspergillus nidulans (strain FGSC A4 / ATCC 38163 / CBS 112.46 / NRRL 194 / M139) (Emericella nidulans): asqI (C8VJQ3; physiological direction left-to-right; experimental; PMID:30026518)
- Penicillium thymicola: penL (A0A1B2CTB9; physiological direction left-to-right; by similarity)

Literature: PMID:30026518

Enzyme classification: EC 4.1.99.27, cyclopenase
Cross-references: MetaCyc RXN-16978; KEGG R13135
Rhea entry RHEA:73415.
